B4GAT1 (Homo sapiens): relations recorded in Recon X
These relations were computed from reaction records, so a cited paper may support only one of the underlying steps.

B4GAT1 catalyses a step that follows the step catalysed by B4GALT1 [PMID 1903938, 3094506, 3144273, 9405390, 9405606, 9435216 and 6 more]; B4GALT5 [PMID 1903938, 3094506, 3144273, 9405390, 9405606, 9435216 and 6 more]; SLC35D2 [PMID 9405606, 9417100, 10393322, 10747980, 11042166, 11283017 and 8 more]; ST3GAL1 [PMID 7901202, 8027041, 8288606, 8920913, 9405606, 10504389 and 6 more]; ST3GAL2 [PMID 7901202, 8027041, 8288606, 8920913, 9405606, 10504389 and 6 more].
B4GAT1 catalyses a step that precedes the step catalysed by B4GALT1 [PMID 1903938, 3094506, 3144273, 9405390, 9405606, 9435216 and 6 more]; B4GALT5 [PMID 1903938, 3094506, 3144273, 9405390, 9405606, 9435216 and 6 more]; CHST2 [PMID 9405606, 9722682, 10330415, 10491328, 10747980, 10913333 and 8 more]; CHST4 [PMID 9405606, 9722682, 10330415, 10491328, 10747980, 10913333 and 8 more]; CHST6 [PMID 9405606, 9722682, 10330415, 10491328, 10747980, 10913333 and 8 more]; ENTPD4 [PMID 9405606, 9556635, 10393803, 10747980, 10858452, 11042166 and 4 more].
B4GAT1 controls consumption of UDP-N-acetyl-alpha-D-glucosamine(2-) [PMID 9405606, 9417100, 10747980, 11042166, 11283017, 11821425 and 5 more].
B4GAT1 controls production of UDP(3-) [PMID 9405606, 9417100, 10747980, 11042166, 11283017, 11821425 and 9 more].